Organism: Homo sapiens
EC: 2.7.1.40, 2.7.11.1, 2.7.10.2
Location: Nucleus; Cytoplasm
General function: Involved in magnesium ion binding
Specific function: Glycolytic enzyme that catalyzes the transfer of a phosphoryl group from phosphoenolpyruvate (PEP) to ADP, generating ATP. Stimulates POU5F1-mediated transcriptional activation. Plays a general role in caspase independent cell death of tumor cells. The ratio betwween the highly active tetrameric form and nearly inactive dimeric form determines whether glucose carbons are channeled to biosynthetic processes or used for glycolytic ATP production. The transition between the 2 forms contributes to the control of glycolysis and is important for tumor cell proliferation and survival.
Domains: PK (PF00224), PK_C (PF02887)

## Reactions
reaction R00200 (experimental data)
reaction R00430 (experimental data)
reaction R01138 (experimental data)
reaction R01858 (experimental data)
Nucleoside triphosphate + Pyruvic acid = NDP+Phosphoenolpyruvic acid (experimental data; R02320)

## Pathways
glycolysis; Glycolysis / Gluconeogenesis (map00010); Glycolysis / Gluconeogenesis (map00010); Purine metabolism (map00230); Pyruvate metabolism (map00620); Type II diabetes mellitus (map04930); Viral carcinogenesis (map05203); Warburg Effect (SMP00654)

## Associated metabolites
Pyruvic acid (PMID 16132722, 17308100, 16741870, 17587357, 16375581); Phosphoenolpyruvic acid; Magnesium; Potassium; Cytidine triphosphate; Inosine triphosphate; Uridine triphosphate; Uridine 5'-diphosphate; Adenosine triphosphate; Guanosine diphosphate; Guanosine triphosphate; ADP; dGTP; dADP; Deoxyadenosine triphosphate; CDP; Carbon dioxide; IDP; dGDP

## Gene Ontology
Biological process: small molecule metabolic process; liver development; response to nutrient; response to hypoxia; glycolysis; ATP biosynthetic process; organ regeneration; response to insulin stimulus; skeletal muscle tissue regeneration; pyruvate biosynthetic process; programmed cell death; response to gravity; response to muscle inactivity
Cellular component: mitochondrion; extracellular vesicular exosome; plasma membrane; nucleus; flagellum; cytosol
Function: kinase activity; magnesium ion binding; cation binding; transferase activity, transferring phosphorus-containing groups; transferase activity; catalytic activity; binding; metal ion binding; pyruvate kinase activity; alkali metal ion binding; potassium ion binding; ion binding
Molecular function: ADP binding; magnesium ion binding; potassium ion binding; pyruvate kinase activity; ATP binding
Process: metabolic process; glycolysis; glucose catabolic process; small molecule metabolic process; alcohol metabolic process; monosaccharide metabolic process; hexose metabolic process; glucose metabolic process

## References
PMID 14702039, PMID 15489334, PMID 15592455, PMID 19608861, PMID 18669648, PMID 19690332, PMID 18691976, PMID 17081983, PMID 18187866, PMID 18088087, PMID 19413330, PMID 17525332, PMID 16964243, PMID 17287340, PMID 12665801, PMID 19534553, PMID 16572171, PMID 2854097, PMID 2813362, PMID 2040271, PMID 1854723, PMID 9466265, PMID 12650930, PMID 17308100, PMID 18298799, PMID 18191611, PMID 15996096

Protein: Pyruvate kinase isozymes M1/M2 (gene PKM, UniProt P14618, HMDBP00763, locus 15q22); also called CTHBP, Cytosolic thyroid hormone-binding protein, OIP-3, Opa-interacting protein 3, Pyruvate kinase 2/3, Pyruvate kinase muscle isozyme, THBP1, Thyroid hormone-binding protein 1, Tumor M2-PK, p58